MNXR122634: RXN-9083.c

Reaction: diphosphate (MNXM11) + Indole-3-acetyl-L-valine (MNXM727206) + AMP (MNXM728294) = L-valine (MNXM199) + (indol-3-yl)acetate (MNXM383) + ATP (MNXM3)
Mass and charge balanced.
Compounds:
- diphosphate (MNXM11; chebi:33019), HO7P2, charge -3, SMILES [H]OP(=O)([O-])OP(=O)([O-])[O-]
- Indole-3-acetyl-L-valine (MNXM727206; chebi:177043), C15H18N2O3, charge 0, SMILES CC(C)[C@H](NC(=O)CC1=CNC2=C1C=CC=C2)C(=O)O
- AMP (MNXM728294; chebi:456215), C10H12N5O7P, charge -2, SMILES NC1=NC=NC2=C1N=CN2[C@@H]1O[C@H](COP(=O)([O-])[O-])[C@@H](O)[C@H]1O
- L-valine (MNXM199; chebi:57762), C5H11NO2, charge 0, SMILES CC(C)[C@H]([NH3+])C(=O)[O-]
- (indol-3-yl)acetate (MNXM383; chebi:30854), C10H8NO2, charge -1, SMILES O=C([O-])CC1=CNC2=C1C=CC=C2
- ATP (MNXM3; chebi:30616), C10H12N5O13P3, charge -4, SMILES NC1=NC=NC2=C1N=CN2[C@@H]1O[C@H](COP(=O)([O-])OP(=O)([O-])OP(=O)([O-])[O-])[C@@H](O)[C@H]1O
EC numbers: 6.3; 6.3.-.-

The same reaction in each source database:
- MetaCyc RXN-9083: (indol-3-yl)acetate + L-valine + ATP => H+ + (indol-3-yl)acetyl-L-valine + AMP + diphosphate
- ModelSEED rxn25361 (RXN-9083.c): ATP + L-Valine + Indoleacetate = PPi + AMP + 2 H+ + IAA-Val
